Reaction: H+ + NADPH + Oxaloacetate + L-Histidine nicotianamine <-> H2O + NADP+ + 2-[[(1S)-1-Carboxy-3-[[(1S)-1-carboxy-2-(1H-imidazol-5-yl)ethyl]amino]propyl]amino]butanedioic acid (SABIO-RK)

Yersinia pestis: With NAD(+) or NADP(+) as acceptor (EC 1.5.1), y2835 (Q8CKU7). Source: Staphylopine, pseudopaline, and yersinopine dehydrogenases: A structural and kinetic analysis of a new functional class of opine dehydrogenase (PMID 29618515).
  - L-Histidine nicotianamine + H+ + Oxaloacetate + NADPH => 2-[[(1S)-1-Carboxy-3-[[(1S)-1-carboxy-2-(1H-imidazol-5-yl)ethyl]amino]propyl]amino]butanedioic acid + NADP+ + H2O; rate law Michaelis-Menten; recombinant; 22 °C; kcat/Km(Oxaloacetate) 150 ± 40 M^-1 s^-1, concentration(unknown compound) 2e-06 M, Km(Oxaloacetate) 0.0019 ± 0.0004 M, concentration(NADPH) 0.0006 M, concentration(Oxaloacetate) 0 to 0.016 M, kcat 0.29 ± 0.03 s^-1